MNXR153317: phosphoribose transferase (undecaprenyl phosphate)

Reaction: diphosphate (MNXM11) + Decaprenylphosphoryl-beta-D-5-phosphoarabinofuranose (MNXM92248) = (E,E,E,E,E,E,E,Z,Z) decaprenyl phosphate (MNXM733080) + 5-phosphoarabinose pyrophosphate (MNXM92033)
Not balanced or not checked.

The same reaction in each source database:
- ModelSEED rxn10740 (phosphoribose transferase (undecaprenyl phosphate); DCPT2): 5-phosphoarabinose pyrophosphate + (E,E,E,E,E,E,E,Z,Z) decaprenyl phosphate = PPi + H+ + decaprenylphosphoryl-beta-D-5-phosphoarabinofuranose
